A biochemical reaction

## Equation
Ethylene oxide + Coenzyme M <=> 2-Hydroxyethyl-CoM

## Compounds
* Coenzyme M (C03576, C2H6O3S2)
* Ethylene oxide (C06548, C2H4O)
* 2-Hydroxyethyl-CoM (C21752, C4H10O4S2)

## Substrate-product pairs
* Ethylene oxide / 2-Hydroxyethyl-CoM (RC03507)

## Pathways
* Chloroalkane and chloroalkene degradation (map00625)
* Microbial metabolism in diverse environments (map01120)

This reaction is 2-hydroxyethyl-CoM:2-mercaptoethanesulfonate lyase (epoxyalkane-ring-forming).
KEGG reaction R11897

## Enzymes
* 2-hydroxypropyl-CoM lyase (EC 4.4.1.23)

## Orthologs
* 2-hydroxypropyl-CoM lyase (etnE, K22363)
